OR6E1P (Homo sapiens): relations recorded in Comparative Toxicogenomics Database

OR6E1P is affected by S-(1,2-dichlorovinyl)-L-cysteine [PMID 35811015].